Caption: Schematic illustrating Mekk1 signaling and the regulation of Cdkn1b expression in T cells. Following antigen receptor engagement Mekk1 signaling activates the Jnk Mapk pathway to regulate Cdkn1b transcription. p27Kip negatively regulates T cell proliferative expansion.
Paper: Genetic insights into Map3k-dependent proliferative expansion of T cells. Tesha Suddason, et al. Cell Cycle. 2016;15(15):1956-1960. PMC4968954, F3
Pathway figure: Schematic illustrating Mekk1 signaling and the regulation of Cdkn1b expression in T cells
